Possible Homo sapiens genes, matched automatically to the figure's text: FGFR3, PIK3R2, PIK3CA, PTEN, NF1, MTOR, BAD, MYC, PDPK1, STK11, EZH2, EIF4EBP1, TSC1, RHEB, EIF4E, TSC2, MDM2, CDKN1A, CDKN1B, PHF20, CCND1, VHL, RPS6

Caption: Schematic representation of the PI3K-AKT-mTOR signaling pathway. Genes encoding proteins with activator effects on the downstream signaling components are represented by ellipsis, genes encoding proteins with inhibitory effect are represented by hexagons and AKT gene family and MTORC1, which may have both activating and repressor effect, are represented by decagons. Genes encoding proteins of the PI3K-AKT-MTOR pathway already implicated in malformations of cortical development in human disease are coloured in red. Protein abbreviations are provided in the .
Paper: Malformations of cortical development: clinical features and genetic causes. Renzo Guerrini, et al. Lancet Neurol. ;13(7):710-726. PMC5548104, Figure 3
Pathway figure: The PI3K-AKT-mTOR signaling pathway
